Class-I pyridine nucleotide-disulfide oxidoreductase
Organism: Homo sapiens
Source: UniProt family, family

Members (6):
DLD, GSR, PYROXD1, TXNRD1, TXNRD2, TXNRD3